# baicalin-beta-D-glucuronidase
KEGG ortholog K20833
Symbol: SGUS
EC: 3.2.1.167

Functional classification:
KEGG Orthology (KO) > Not Included in Pathway or Brite > Unclassified: metabolism > Enzymes with EC numbers
Enzymes > 3. Hydrolases > 3.2  Glycosylases > 3.2.1  Glycosidases, i.e. enzymes that hydrolyse O- and S-glycosyl compounds > 3.2.1.167  baicalin-beta-D-glucuronidase

Cross-references:
GO: 0052748
CAZy: GH79

References:
Sasaki K et al. Molecular characterization of a novel beta-glucuronidase from Scutellaria baicalensis georgi. J Biol Chem 275:27466-72 (2000) doi:10.1074/jbc.M004674200
